Huwe1: innate immunity interactions
Curated in InnateDB. Organism: Mus musculus.

Eed physically associates with Huwe1 (physical association). coimmunoprecipitation, stem cell, embryo, PMID 24457600